NCOA6-DNA-PK-Ku-PARP1 complex

Organism: Homo sapiens

Subunits
Nuclear receptor coactivator 6 (NCOA6, UniProt Q14686). Nuclear receptor coactivator that directly binds nuclear receptors and stimulates the transcriptional activities in a hormone-dependent fashion. Coactivates expression in an agonist- and AF2-dependent manner. Involved in the coactivation of different nuclear receptors, such as for steroids (GR and ERs), retinoids (RARs and RXRs), thyroid hormone (TRs), vitamin D3 (VDR) and prostanoids (PPARs). Probably functions as a general coactivator, rather than just a nuclear receptor coactivator. May also be involved in the coactivation of the NF-kappa-B pathway. May coactivate expression via a remodeling of chromatin and its interaction with histone acetyltransferase proteins
Poly [ADP-ribose] polymerase 1 (PARP1, UniProt P09874), EC 2.4.2.30. Involved in the base excision repair (BER) pathway, by catalyzing the poly(ADP-ribosyl)ation of a limited number of acceptor proteins involved in chromatin architecture and in DNA metabolism. This modification follows DNA damages and appears as an obligatory step in a detection/signaling pathway leading to the reparation of DNA strand breaks. Mediates the poly(ADP-ribosyl)ation of APLF and CHFR. Positively regulates the transcription of MTUS1 and negatively regulates the transcription of MTUS2/TIP150. With EEF1A1 and TXK, forms a complex that acts as a T-helper 1 (Th1) cell-specific transcription factor and binds the promoter of IFN-gamma to directly regulate its transcription, and is thus involved importantly in Th1 cytokine production.
DNA-dependent protein kinase catalytic subunit (PRKDC, UniProt P78527), EC 2.7.11.1. Serine/threonine-protein kinase that acts as a molecular sensor for DNA damage. Involved in DNA nonhomologous end joining (NHEJ) required for double-strand break (DSB) repair and V(D)J recombination. Must be bound to DNA to express its catalytic properties. Promotes processing of hairpin DNA structures in V(D)J recombination by activation of the hairpin endonuclease artemis (DCLRE1C). The assembly of the DNA-PK complex at DNA ends is also required for the NHEJ ligation step. Required to protect and align broken ends of DNA. May also act as a scaffold protein to aid the localization of DNA repair proteins to the site of damage. Found at the ends of chromosomes, suggesting a further role in the maintenance of telomeric stability and the prevention of chromosomal end fusion. Also involved in modulation of transcription. Recognizes the substrate consensus sequence [ST]-Q. Phosphorylates 'Ser-139' of histone variant H2AX/H2AFX, thereby regulating DNA damage response mechanism. Phosphorylates DCLRE1C, c-Abl/ABL1, histone H1, HSPCA, c-jun/JUN, p53/TP53, PARP1, POU2F1, DHX9, SRF, XRCC1, XRCC1, XRCC4, XRCC5, XRCC6, WRN, MYC and RFA2. Can phosphorylate C1D not only in the presence of linear DNA but also in the presence of supercoiled DNA. Ability to phosphorylate TP53/p53 in the presence of supercoiled DNA is dependent on C1D
X-ray repair cross-complementing protein 5 (XRCC5, UniProt P13010), EC 3.6.4.-. Single-stranded DNA-dependent ATP-dependent helicase. Has a role in chromosome translocation. The DNA helicase II complex binds preferentially to fork-like ends of double-stranded DNA in a cell cycle-dependent manner. It works in the 3'-5' direction. Binding to DNA may be mediated by XRCC6. Involved in DNA non-homologous end joining (NHEJ) required for double-strand break repair and V(D)J recombination. The XRCC5/6 dimer acts as regulatory subunit of the DNA-dependent protein kinase complex DNA-PK by increasing the affinity of the catalytic subunit PRKDC to DNA by 100-fold. The XRCC5/6 dimer is probably involved in stabilizing broken DNA ends and bringing them together. The assembly of the DNA-PK complex to DNA ends is required for the NHEJ ligation step. In association with NAA15, the XRCC5/6 dimer binds to the osteocalcin promoter and activates osteocalcin expression. The XRCC5/6 dimer probably also acts as a 5'-deoxyribose-5-phosphate lyase (5'-dRP lyase), by catalyzing the beta-elimination of the 5' deoxyribose-5-phosphate at an abasic site near double-strand breaks. XRCC5 probably acts as the catalytic subunit of 5'-dRP activity, and allows to 'clean' the termini of abasic sites, a class of nucleotide damage commonly associated with strand breaks, before such broken ends can be joined. The XRCC5/6 dimer together with APEX1 acts as a negative regulator of transcription.
X-ray repair cross-complementing protein 6 (XRCC6, UniProt P12956), EC 3.6.4.-; 4.2.99.-. Single-stranded DNA-dependent ATP-dependent helicase. Has a role in chromosome translocation. The DNA helicase II complex binds preferentially to fork-like ends of double-stranded DNA in a cell cycle-dependent manner. It works in the 3'-5' direction. Binding to DNA may be mediated by XRCC6. Involved in DNA non-homologous end joining (NHEJ) required for double-strand break repair and V(D)J recombination. The XRCC5/6 dimer acts as regulatory subunit of the DNA-dependent protein kinase complex DNA-PK by increasing the affinity of the catalytic subunit PRKDC to DNA by 100-fold. The XRCC5/6 dimer is probably involved in stabilizing broken DNA ends and bringing them together. The assembly of the DNA-PK complex to DNA ends is required for the NHEJ ligation step. Required for osteocalcin gene expression. Probably also acts as a 5'-deoxyribose-5-phosphate lyase (5'-dRP lyase), by catalyzing the beta-elimination of the 5' deoxyribose-5-phosphate at an abasic site near double-strand breaks. 5'-dRP lyase activity allows to 'clean' the termini of abasic sites, a class of nucleotide damage commonly associated with strand breaks, before such broken ends can be joined. The XRCC5/6 dimer together with APEX1 acts as a negative regulator of transcription.